Automatic matches of the figure's words to Homo sapiens gene names (unchecked): PTEN, PDCD4, PSMA7

Caption: MicroRNA (miR)-21 in hypoxic oral squamous cell carcinoma (OSCC)-derived exosomes is significantly upregulated under hypoxic conditions, and the hypoxic microenvironment stimulates tumour cells to generate miR-21-rich exosomes to be delivered to normoxic cells to promote prometastatic behaviors. On the other hand, exosomes containing miR-21 target phosphatase and tensin homolog (PTEN), and programmed cell death protein 4 (PDCD4), exhibit cisplatin resistance in OSCC. Moreover, miR-200c-3p in exosomes derived from a highly invasive OSCC line can induce a similar phenotype in non-invasive counterparts to promote OSCC invasion. The expression of proteasome subunit α type 7 (PSMA7) in salivary exosomes in patients with inflammatory bowel disease (IBD) showed significant differences between patients with IBD and healthy controls. During aging, miR-24-3p was identified as a novel candidate biomarker of aging, which could affect the MAPK signaling pathway to increase susceptibility to age-dependent alterations in the immune and inflammatory status, or it could induce apoptosis of salivary glands during aging, decreasing the production of saliva.
Paper: Salivary Exosomes: Emerging Roles in Systemic Disease. Yineng Han, et al. Int J Biol Sci. 2018;14(6):633-643. PMC6001649, F2
Pathway figure: Salivary Exosomes: Emerging Roles in Systemic Disease.
